One subsystem of Ankrah2021 - Genome scale metabolic model of Drosophila gut microbe Acetobacter tropicalis (BioModels MODEL2002040004), a genome-scale metabolic model of Acetobacter tropicalis: 7 reactions and 7 genes.

reaction | equation | compartment | EC | gene rule | PMID
IMP dehydrogenase | H2O + IMP + NAD+ → H+ + NADH + Xanthosine 5-phosphate | cytoplasm | 1.1.1.205 | AtDm6_2714 or AtDm6_3211 | -
GMP synthase | ATP + L-Glutamine + H2O + Xanthosine 5-phosphate → AMP + L-Glutamate + GMP + 2 H+ + Diphosphate | cytoplasm | 6.3.5.2 | AtDm6_0546 | -
Guanylate kinase (GMP:ATP) | ATP + GMP → ADP + GDP | cytoplasm | 2.7.4.8 | AtDm6_0751 | -
Guanylate kinase  GMPdATP | dATP + GMP → dADP + GDP | cytoplasm | 2.7.4.8 | AtDm6_0751 | -
Nucleoside-diphosphate kinase (ATP:GDP) | ATP + GDP ⇌ ADP + GTP | cytoplasm | 2.7.4.6 | AtDm6_3279 | -
Ribonucleoside-diphosphate reductase (GDP) | GDP + Reduced thioredoxin → dGDP + H2O + Oxidized thioredoxin | cytoplasm | 1.17.4.1 | AtDm6_2837 or AtDm6_2836 | -
Nucleoside-diphosphate kinase (ATP:dGDP) | ATP + dGDP ⇌ ADP + dGTP | cytoplasm | 2.7.4.6 | AtDm6_3279 | -

Subsystem: Purine metabolism (Guanosine nucleotide biosynthesis)